Protein: SPRED2 (sprouty related EVH1 domain containing 2)
Species: Homo sapiens
Database: PhosphoSitePlus regulatory sites
Protein type: Motility/polarity/chemotaxis; Vesicle
UniProt: Q7Z698

Modified sites with a known effect (2):
- Y228 phosphorylation: EKIWMTGyEDYRHAP | function: protein degradation | note: Pervanadate induced  Spred-2 degredation in ME4405 cells which is dependent on ubiquitination. | PMID 17094949
- Y231 phosphorylation: WMTGYEDyRHAPVRG | function: protein degradation | note: Pervanadate induced  Spred-2 degredation in ME4405 cells which is dependent on ubiquitination. | PMID 17094949
